Calcitriol (part 3 of 9)
Homo sapiens, Comparative Toxicogenomics Database, MeSH D002117

- Testosterone promotes the reaction [Calcitriol results in increased expression of CCNA2 mRNA] (PMID 21592394)
- [Testosterone co-treated with Calcitriol] results in decreased expression of CCNB1 mRNA (PMID 21592394)
- Calcitriol promotes the reaction [Testosterone results in decreased expression of CCNB2 mRNA] (PMID 21592394)
- [Calcitriol co-treated with Genistein] results in decreased expression of CCND1 mRNA (PMID 15955619)
- Calcitriol inhibits the reaction [[sodium arsenite results in increased abundance of Arsenic] which results in increased expression of CCND1 mRNA] (PMID 36504884)
- Calcitriol inhibits the reaction [[sodium arsenite results in increased abundance of Arsenic] which results in increased expression of CCND1 protein] (PMID 36504884)
- [salinomycin co-treated with Calcitriol] results in decreased expression of CCND1 mRNA (PMID 35914560)
- [Testosterone co-treated with Calcitriol] results in decreased expression of CCNE2 mRNA (PMID 21592394)
- [Testosterone co-treated with Calcitriol] results in decreased expression of CCNF mRNA (PMID 21592394)
- [Testosterone co-treated with Calcitriol] results in decreased expression of CCP110 mRNA (PMID 21592394)
- [Testosterone co-treated with Calcitriol] results in decreased expression of CCSAP mRNA (PMID 21592394)
- 2-(2-amino-3-methoxyphenyl)-4H-1-benzopyran-4-one inhibits the reaction [Calcitriol results in increased expression of CD14 protein] (PMID 14729647)
- 4-(4-fluorophenyl)-2-(4-hydroxyphenyl)-5-(4-pyridyl)imidazole promotes the reaction [Calcitriol results in increased expression of CD14 protein] (PMID 14729647)
- [Benzo(a)pyrene co-treated with Calcitriol] results in increased expression of CD14 protein (PMID 29524502)
- Benzo(a)pyrene promotes the reaction [Calcitriol results in increased expression of CD14 mRNA] (PMID 19244278)
- [Cadmium co-treated with Calcitriol] results in increased expression of CD14 protein (PMID 20868229)
- Calcitriol promotes the reaction [MZF1 protein binds to CD14 promoter] (PMID 18495781)
- N,N,N',N'-tetrakis(2-pyridylmethyl)ethylenediamine promotes the reaction [Calcitriol results in increased expression of CD14 protein] (PMID 20089671)
- parthenolide promotes the reaction [Calcitriol results in increased expression of CD14 protein] (PMID 20089671)
- parthenolide promotes the reaction [N,N,N',N'-tetrakis(2-pyridylmethyl)ethylenediamine promotes the reaction [Calcitriol results in increased expression of CD14 protein]] (PMID 20089671)
- pyrazolanthrone inhibits the reaction [Calcitriol results in increased expression of CD14 protein] (PMID 14729647)
- pyrithione promotes the reaction [N,N,N',N'-tetrakis(2-pyridylmethyl)ethylenediamine promotes the reaction [Calcitriol results in increased expression of CD14 protein]] (PMID 20089671)
- salvin promotes the reaction [Calcitriol results in increased expression of CD14 protein] (PMID 11504768)
- [Testosterone co-treated with Calcitriol] results in increased expression of CD14 mRNA (PMID 21592394)
- U 0126 inhibits the reaction [[Cadmium co-treated with Calcitriol] results in increased expression of CD14 protein] (PMID 20868229)
- [Zinc co-treated with pyrithione] inhibits the reaction [N,N,N',N'-tetrakis(2-pyridylmethyl)ethylenediamine promotes the reaction [Calcitriol results in increased expression of CD14 protein]] (PMID 20089671)
- ZK159222 inhibits the reaction [Calcitriol results in increased expression of CD14 protein] (PMID 14729647)
- [Testosterone co-treated with Calcitriol] results in increased expression of CD24 mRNA (PMID 21592394)
- Calcitriol promotes the reaction [[[CD3G protein binds to CD3D protein binds to CD3E protein binds to CD247 protein] which co-treated with CD28 protein] results in increased expression of VDR protein] (PMID 24792400)
- [[CD3G protein binds to CD3D protein binds to CD3E protein binds to CD247 protein] which co-treated with CD28 protein] results in increased abundance of Calcitriol (PMID 24792400)
- Ketoconazole inhibits the reaction [[[CD3G protein binds to CD3D protein binds to CD3E protein binds to CD247 protein] which co-treated with CD28 protein] results in increased abundance of Calcitriol] (PMID 24792400)
- [Testosterone co-treated with Calcitriol] results in increased expression of CD274 mRNA (PMID 21592394)
- [CD40LG protein co-treated with Calcitriol] results in decreased expression of CD80 protein (PMID 19186073)
- [CD40LG protein co-treated with Calcitriol] results in decreased expression of CD86 protein (PMID 19186073)
- [CD40LG protein co-treated with Calcitriol] results in decreased secretion of and results in decreased expression of IL1B protein (PMID 19186073)
- [CD40LG protein co-treated with Calcitriol] results in decreased secretion of and results in decreased expression of TNF protein (PMID 19186073)
- [Testosterone co-treated with Calcitriol] results in increased expression of CD59 mRNA (PMID 21592394)
- [Testosterone co-treated with Calcitriol] results in increased expression of CD68 mRNA (PMID 21592394)
- [Testosterone co-treated with Calcitriol] results in increased expression of CD7 mRNA (PMID 21592394)
- [Testosterone co-treated with Calcitriol] results in increased expression of CD82 mRNA (PMID 21592394)
- Calcitriol promotes the reaction [Testosterone results in increased expression of CDC20 mRNA] (PMID 21592394)
- [Testosterone co-treated with Calcitriol] results in decreased expression of CDC20 mRNA (PMID 21592394)
- Testosterone promotes the reaction [Calcitriol results in increased expression of CDC20 mRNA] (PMID 21592394)
- [Testosterone co-treated with Calcitriol] results in decreased expression of CDC25B mRNA (PMID 21592394)
- [Testosterone co-treated with Calcitriol] results in decreased expression of CDC25C mRNA (PMID 21592394)
- [Testosterone co-treated with Calcitriol] results in increased expression of CDC42EP3 mRNA (PMID 21592394)
- [Testosterone co-treated with Calcitriol] results in decreased expression of CDC45 mRNA (PMID 21592394)
- [Testosterone co-treated with Calcitriol] results in decreased expression of CDC6 mRNA (PMID 21592394)
- [Testosterone co-treated with Calcitriol] results in decreased expression of CDCA2 mRNA (PMID 21592394)
- [Testosterone co-treated with Calcitriol] results in decreased expression of CDCA3 mRNA (PMID 21592394)
- [Testosterone co-treated with Calcitriol] results in decreased expression of CDCA4 mRNA (PMID 21592394)
- [Testosterone co-treated with Calcitriol] results in decreased expression of CDCA5 mRNA (PMID 21592394)
- [Testosterone co-treated with Calcitriol] results in decreased expression of CDCA7 mRNA (PMID 21592394)
- [Testosterone co-treated with Calcitriol] results in decreased expression of CDCA7L mRNA (PMID 21592394)
- [Testosterone co-treated with Calcitriol] results in decreased expression of CDCA8 mRNA (PMID 21592394)
- [Calcitriol binds to and results in increased activity of VDR protein] which results in increased expression of CDH1 mRNA (PMID 15489543)
- [Calcitriol co-treated with VDR protein] results in increased expression of CDH2 protein (PMID 26210580)
- [Testosterone co-treated with Calcitriol] results in decreased expression of CDK1 mRNA (PMID 21592394)
- [Testosterone co-treated with Calcitriol] results in decreased expression of CDK2 mRNA (PMID 21592394)
- Calcitriol promotes the reaction [CDKN1B protein binds to CDK4 protein] (PMID 16322758)
- [Arsenic Trioxide co-treated with Calcitriol] results in increased expression of CDKN1A mRNA (PMID 34025784)
- [Arsenic Trioxide co-treated with Calcitriol] results in increased expression of CDKN1A protein (PMID 34025784)
- [Calcitriol co-treated with Genistein] results in increased expression of CDKN1A mRNA (PMID 15955619)
- Calcitriol inhibits the reaction [[sodium arsenite results in increased abundance of Arsenic] which results in decreased expression of CDKN1A mRNA] (PMID 36504884)
- Calcitriol inhibits the reaction [[sodium arsenite results in increased abundance of Arsenic] which results in decreased expression of CDKN1A protein] (PMID 36504884)
- perfluorooctanoic acid inhibits the reaction [Calcitriol results in increased expression of CDKN1A mRNA] (PMID 33033332)
- [salinomycin co-treated with Calcitriol] results in increased expression of CDKN1A mRNA (PMID 35914560)
- [Arsenic Trioxide co-treated with Calcitriol] results in increased expression of CDKN1B mRNA (PMID 34025784)
- [Arsenic Trioxide co-treated with Calcitriol] results in increased expression of CDKN1B protein (PMID 34025784)
- Calcitriol results in decreased phosphorylation of and results in decreased degradation of and results in increased stability of CDKN1B protein (PMID 12954644)
- [Testosterone co-treated with Calcitriol] results in increased expression of CDKN2B mRNA (PMID 21592394)
- [Testosterone co-treated with Calcitriol] results in decreased expression of CDKN2C mRNA (PMID 21592394)
- [Testosterone co-treated with Calcitriol] results in decreased expression of CDKN2D mRNA (PMID 21592394)
- [Testosterone co-treated with Calcitriol] results in decreased expression of CDKN3 mRNA (PMID 21592394)
- [Testosterone co-treated with Calcitriol] results in increased expression of CDRT4 mRNA (PMID 21592394)
- [Testosterone co-treated with Calcitriol] results in decreased expression of CDT1 mRNA (PMID 21592394)
- 2-(2-amino-3-methoxyphenyl)-4H-1-benzopyran-4-one inhibits the reaction [Calcitriol results in increased expression of CEBPB mRNA] (PMID 14729647)
- 2-(2-amino-3-methoxyphenyl)-4H-1-benzopyran-4-one inhibits the reaction [Calcitriol results in increased expression of CEBPB protein] (PMID 14729647)
- 4-(4-fluorophenyl)-2-(4-hydroxyphenyl)-5-(4-pyridyl)imidazole promotes the reaction [Calcitriol results in increased expression of CEBPB mRNA] (PMID 14729647)
- 4-(4-fluorophenyl)-2-(4-hydroxyphenyl)-5-(4-pyridyl)imidazole promotes the reaction [Calcitriol results in increased expression of CEBPB protein] (PMID 14729647)
- Calcitriol results in increased expression of and affects the localization of CEBPB protein (PMID 22751936)
- pyrazolanthrone inhibits the reaction [Calcitriol results in increased expression of CEBPB mRNA] (PMID 14729647)
- pyrazolanthrone inhibits the reaction [Calcitriol results in increased expression of CEBPB protein] (PMID 14729647)
- ZK159222 inhibits the reaction [Calcitriol results in increased expression of CEBPB protein] (PMID 14729647)
- [Testosterone co-treated with Calcitriol] results in increased expression of CEBPD mRNA (PMID 21592394)
- [Testosterone co-treated with Calcitriol] results in decreased expression of CEL mRNA (PMID 21592394)
- [Testosterone co-treated with Calcitriol] results in decreased expression of CENPA mRNA (PMID 21592394)
- [Testosterone co-treated with Calcitriol] results in decreased expression of CENPE mRNA (PMID 21592394)
- [Testosterone co-treated with Calcitriol] results in decreased expression of CENPF mRNA (PMID 21592394)
- [Testosterone co-treated with Calcitriol] results in decreased expression of CENPH mRNA (PMID 21592394)
- [Testosterone co-treated with Calcitriol] results in decreased expression of CENPI mRNA (PMID 21592394)
- [Testosterone co-treated with Calcitriol] results in decreased expression of CENPK mRNA (PMID 21592394)
- [Testosterone co-treated with Calcitriol] results in decreased expression of CENPL mRNA (PMID 21592394)
- [Testosterone co-treated with Calcitriol] results in decreased expression of CENPM mRNA (PMID 21592394)
- [Testosterone co-treated with Calcitriol] results in decreased expression of CENPO mRNA (PMID 21592394)
- [Testosterone co-treated with Calcitriol] results in decreased expression of CENPQ mRNA (PMID 21592394)
- [Testosterone co-treated with Calcitriol] results in decreased expression of CENPU mRNA (PMID 21592394)
- [Testosterone co-treated with Calcitriol] results in decreased expression of CENPW mRNA (PMID 21592394)
- [Testosterone co-treated with Calcitriol] results in decreased expression of CEP128 mRNA (PMID 21592394)
- [Testosterone co-treated with Calcitriol] results in decreased expression of CEP152 mRNA (PMID 21592394)
- [Testosterone co-treated with Calcitriol] results in increased expression of CEP350 mRNA (PMID 21592394)
- [Testosterone co-treated with Calcitriol] results in decreased expression of CEP55 mRNA (PMID 21592394)
- [Testosterone co-treated with Calcitriol] results in decreased expression of CEP57L1 mRNA (PMID 21592394)
- [Testosterone co-treated with Calcitriol] results in decreased expression of CEP63 mRNA (PMID 21592394)
- [Testosterone co-treated with Calcitriol] results in decreased expression of CEP72 mRNA (PMID 21592394)
- [Testosterone co-treated with Calcitriol] results in decreased expression of CEP78 mRNA (PMID 21592394)
- [Testosterone co-treated with Calcitriol] results in increased expression of CFAP69 mRNA (PMID 21592394)
- [Testosterone co-treated with Calcitriol] results in decreased expression of CHAC2 mRNA (PMID 21592394)
- [Testosterone co-treated with Calcitriol] results in decreased expression of CHAF1A mRNA (PMID 21592394)
- [Testosterone co-treated with Calcitriol] results in decreased expression of CHAF1B mRNA (PMID 21592394)
- [Testosterone co-treated with Calcitriol] results in decreased expression of CHEK2 mRNA (PMID 21592394)
- [Testosterone co-treated with Calcitriol] results in increased expression of CHPF mRNA (PMID 21592394)
- [Testosterone co-treated with Calcitriol] results in decreased expression of CHRM3 mRNA (PMID 21592394)
- [Testosterone co-treated with Calcitriol] results in increased expression of CHRNA2 mRNA (PMID 21592394)
- [Testosterone co-treated with Calcitriol] results in increased expression of CHRNE mRNA (PMID 21592394)
- [Testosterone co-treated with Calcitriol] results in decreased expression of CHTF18 mRNA (PMID 21592394)
- [Testosterone co-treated with Calcitriol] results in decreased expression of CIP2A mRNA (PMID 21592394)
- [Testosterone co-treated with Calcitriol] results in decreased expression of CIT mRNA (PMID 21592394)
- [Testosterone co-treated with Calcitriol] results in decreased expression of CKAP2 mRNA (PMID 21592394)
- [Testosterone co-treated with Calcitriol] results in decreased expression of CKAP2L mRNA (PMID 21592394)
- [Testosterone co-treated with Calcitriol] results in decreased expression of CKLF mRNA (PMID 21592394)
- [Testosterone co-treated with Calcitriol] results in decreased expression of CKS1B mRNA (PMID 21592394)
- [Testosterone co-treated with Calcitriol] results in decreased expression of CKS2 mRNA (PMID 21592394)
- [Testosterone co-treated with Calcitriol] results in increased expression of CLCN1 mRNA (PMID 21592394)
- [Testosterone co-treated with Calcitriol] results in increased expression of CLDN12 mRNA (PMID 21592394)
- [Testosterone co-treated with Calcitriol] results in increased expression of CLDN8 mRNA (PMID 21592394)
- FST protein inhibits the reaction [Calcitriol results in decreased expression of CLEC3B mRNA] (PMID 23589129)
- [Testosterone co-treated with Calcitriol] results in decreased expression of CLEC3B mRNA (PMID 21592394)
- [Testosterone co-treated with Calcitriol] results in increased expression of CLIP4 mRNA (PMID 21592394)
- Ketoconazole promotes the reaction [Calcitriol results in increased expression of CLMN mRNA] (PMID 26485663)
- [Testosterone co-treated with Calcitriol] results in increased expression of CLMN mRNA (PMID 21592394)
- [Testosterone co-treated with Calcitriol] results in decreased expression of CLSPN mRNA (PMID 21592394)
- [Testosterone co-treated with Calcitriol] results in decreased expression of CMSS1 mRNA (PMID 21592394)
- [Testosterone co-treated with Calcitriol] results in decreased expression of CNIH2 mRNA (PMID 21592394)
- [Testosterone co-treated with Calcitriol] results in increased expression of CNN2 mRNA (PMID 21592394)
- IGFBP5 protein inhibits the reaction [Calcitriol results in increased expression of COL1A1 protein] (PMID 17595320)
- [Testosterone co-treated with Calcitriol] results in decreased expression of COLEC12 mRNA (PMID 21592394)
- [Calcitriol co-treated with VDR protein] results in increased expression of COMT mRNA (PMID 27450565)
- Calcitriol promotes the reaction [VDR protein binds to COMT promoter] (PMID 27450565)
- [Testosterone co-treated with Calcitriol] results in increased expression of COPRS mRNA (PMID 21592394)
- [Testosterone co-treated with Calcitriol] results in decreased expression of COQ3 mRNA (PMID 21592394)
- [Testosterone co-treated with Calcitriol] results in increased expression of COX7B2 mRNA (PMID 21592394)
- [Testosterone co-treated with Calcitriol] results in decreased expression of CPAP mRNA (PMID 21592394)
- [Testosterone co-treated with Calcitriol] results in increased expression of CPEB2 mRNA (PMID 21592394)
- [Testosterone co-treated with Calcitriol] results in increased expression of CPEB3 mRNA (PMID 21592394)
- [Testosterone co-treated with Calcitriol] results in increased expression of CREB3 mRNA (PMID 21592394)
- [Testosterone co-treated with Calcitriol] results in increased expression of CREB3L1 mRNA (PMID 21592394)
- [Testosterone co-treated with Calcitriol] results in increased expression of CRYAB mRNA (PMID 21592394)
- [Testosterone co-treated with Calcitriol] results in decreased expression of CSE1L mRNA (PMID 21592394)
- [Testosterone co-treated with Calcitriol] results in increased expression of CSF1 mRNA (PMID 21592394)
- CSF1R promotes the reaction [Calcitriol results in decreased phosphorylation of RB1 protein] (PMID 9158000)
- CSF1R results in increased susceptibility to Calcitriol (PMID 9158000)
- [Testosterone co-treated with Calcitriol] results in increased expression of CSGALNACT1 mRNA (PMID 21592394)
- Calcitriol results in increased localization of [VDR protein co-treated with CSK protein] (PMID 20371703)
- CSK protein promotes the reaction [Calcitriol results in decreased expression of CYP7A1 mRNA] (PMID 20371703)
- CSK protein promotes the reaction [Calcitriol results in increased expression of CYP24A1 mRNA] (PMID 20371703)
- [Testosterone co-treated with Calcitriol] results in increased expression of CSRNP1 mRNA (PMID 21592394)
- [Testosterone co-treated with Calcitriol] results in increased expression of CTNNA2 mRNA (PMID 21592394)
- [Calcitriol binds to VDR protein] which results in decreased activity of CTNNB1 mRNA (PMID 20043299)
- Calcitriol inhibits the reaction [CTNNB1 protein results in increased expression of DKK4 mRNA] (PMID 20043299)
- Calcitriol promotes the reaction [CTNNB1 protein binds to VDR protein] (PMID 16051482)
- [Testosterone co-treated with Calcitriol] results in decreased expression of CTSV mRNA (PMID 21592394)
- [Testosterone co-treated with Calcitriol] results in decreased expression of CTU2 mRNA (PMID 21592394)
- [Testosterone co-treated with Calcitriol] results in increased expression of CXADR mRNA (PMID 21592394)
- [Testosterone co-treated with Calcitriol] results in increased expression of CXCL11 mRNA (PMID 21592394)
- Calcitriol inhibits the reaction [IL1B protein results in increased expression of CXCL8 protein] (PMID 18515093)
- Calcitriol inhibits the reaction [Mustard Gas results in increased secretion of CXCL8 protein] (PMID 12753408)
- [Testosterone co-treated with Calcitriol] results in increased expression of CXCL8 mRNA (PMID 21592394)
- [Testosterone co-treated with Calcitriol] results in increased expression of CXCR4 mRNA (PMID 21592394)
- [Testosterone co-treated with Calcitriol] results in increased expression of CYB561D1 mRNA (PMID 21592394)
- [Testosterone co-treated with Calcitriol] results in increased expression of CYB561D2 mRNA (PMID 21592394)
- Calcitriol inhibits the reaction [bisphenol A results in increased expression of CYCS mRNA] (PMID 38421590)
- [Testosterone co-treated with Calcitriol] results in increased expression of CYP11A1 mRNA (PMID 21592394)
- Calcitriol promotes the reaction [Dexamethasone results in increased activity of CYP19A1 protein] (PMID 15862960)
- (25S)-26-adamantyl-25-hydroxy-2-methylene-22,23-didehydro-19,27-dinor-20-epi-vitamin D3 inhibits the reaction [Calcitriol promotes the reaction [Benzo(a)pyrene results in increased expression of CYP1A1 mRNA]] (PMID 22837390)
- alpha-naphthoflavone inhibits the reaction [Calcitriol promotes the reaction [Benzo(a)pyrene results in increased expression of CYP1A1 mRNA]] (PMID 22837390)
- Benzo(a)pyrene affects the reaction [Calcitriol promotes the reaction [VDR protein binds to CYP1A1 promoter]] (PMID 22837390)
- [Benzo(a)pyrene co-treated with Calcitriol] results in increased expression of CYP1A1 mRNA (PMID 29524502)
- Calcitriol affects the reaction [Benzo(a)pyrene results in increased activity of CYP1A1 protein] (PMID 22837390)
- Calcitriol promotes the reaction [Benzo(a)pyrene results in increased expression of CYP1A1 mRNA] (PMID 22837390)
- Calcitriol promotes the reaction [Benzo(a)pyrene results in increased expression of CYP1A1 protein] (PMID 22837390)
- Calcitriol promotes the reaction [CYP1A1 protein results in increased chemical synthesis of benzo(a)pyrene-DNA adduct] (PMID 22837390)
- Calcitriol promotes the reaction [Tetrachlorodibenzodioxin results in increased expression of CYP1A1 mRNA] (PMID 22837390)
- Calcitriol promotes the reaction [VDR protein binds to CYP1A1 promoter] (PMID 22837390)
- Cycloheximide promotes the reaction [[Benzo(a)pyrene co-treated with Calcitriol] results in increased expression of CYP1A1 mRNA] (PMID 29524502)
- VDR mutant form inhibits the reaction [Calcitriol promotes the reaction [Benzo(a)pyrene results in increased expression of CYP1A1 mRNA]] (PMID 22837390)
- alpha-Linolenic Acid inhibits the reaction [Calcitriol results in increased expression of CYP24A1 mRNA] (PMID 19667161)
- alpha-naphthoflavone inhibits the reaction [Benzo(a)pyrene inhibits the reaction [Calcitriol promotes the reaction [VDR protein binds to CYP24A1 promoter]]] (PMID 19244278)
- alpha-naphthoflavone inhibits the reaction [Benzo(a)pyrene promotes the reaction [Calcitriol results in increased expression of CYP24A1 mRNA]] (PMID 19244278)
- alpha-naphthoflavone inhibits the reaction [Cycloheximide promotes the reaction [Calcitriol results in increased expression of CYP24A1 mRNA]] (PMID 19244278)
- [Benzo(a)pyrene co-treated with Calcitriol] results in increased expression of CYP24A1 mRNA (PMID 29524502)
- Benzo(a)pyrene inhibits the reaction [Calcitriol promotes the reaction [RXRA protein binds to CYP24A1 promoter]] (PMID 19244278)
- Benzo(a)pyrene inhibits the reaction [Calcitriol promotes the reaction [VDR protein binds to CYP24A1 promoter]] (PMID 19244278)
- Benzo(a)pyrene promotes the reaction [Calcitriol results in increased expression of CYP24A1 mRNA] (PMID 19244278)
- Benzo(a)pyrene promotes the reaction [CYP24A1 protein results in increased degradation of Calcitriol] (PMID 19244278)
- Bezafibrate inhibits the reaction [Calcitriol results in increased expression of CYP24A1 mRNA] (PMID 19667161)
- BMS453 inhibits the reaction [Tretinoin inhibits the reaction [Calcitriol results in increased expression of CYP24A1 mRNA]] (PMID 16289102)
- [Calcitriol binds to and results in increased activity of VDR protein] which results in increased expression of CYP24A1 mRNA (PMID 15489543, 18180267, 19106115)
- [Calcitriol co-treated with NR1I2 protein] results in increased expression of CYP24A1 mRNA (PMID 21115105)
- [Calcitriol co-treated with VDR protein] results in increased expression of CYP24A1 mRNA (PMID 21115105)
- Calcitriol inhibits the reaction [NCOR2 protein binds to CYP24A1 promoter] (PMID 21917910)
- Calcitriol promotes the reaction [HNF4A protein binds to CYP24A1 mRNA] (PMID 20371703)
- Calcitriol promotes the reaction [NCOA1 protein binds to CYP24A1 promoter] (PMID 21917910)
- Calcitriol promotes the reaction [NCOR1 protein binds to CYP24A1 mRNA] (PMID 20371703)
- Calcitriol promotes the reaction [NCOR2 protein binds to CYP24A1 mRNA] (PMID 20371703)
- Calcitriol promotes the reaction [RXRA protein binds to CYP24A1 mRNA] (PMID 20371703)
- Calcitriol promotes the reaction [RXRA protein binds to CYP24A1 promoter] (PMID 19244278, 21917910)
- Calcitriol promotes the reaction [VDR protein binds to CYP24A1 mRNA] (PMID 20371703)
- Calcitriol promotes the reaction [VDR protein binds to CYP24A1 promoter] (PMID 15919092, 19244278, 20206692)
- Calcitriol promotes the reaction [[VDR protein binds to MED1 protein] which binds to CYP24A1 promoter] (PMID 15919092)
- Calcitriol promotes the reaction [[VDR protein binds to NCOA3 protein] which binds to CYP24A1 promoter] (PMID 15919092)
- Calcitriol promotes the reaction [[VDR protein binds to RXRA protein] which binds to CYP24A1 promoter] (PMID 15919092)
- [Calcitriol results in increased activity of [VDR protein co-treated with RXRA protein]] which results in increased expression of CYP24A1 mRNA (PMID 20371703)
- Cycloheximide inhibits the reaction [Calcitriol results in increased expression of CYP24A1 mRNA] (PMID 19244278)
- CYP24A1 gene mutant form results in decreased metabolism of and results in increased abundance of Calcitriol (PMID 22337913)
- CYP24A1 protein results in increased degradation of Calcitriol (PMID 15955619)
- CYP24A1 protein results in increased metabolism of and results in decreased susceptibility to Calcitriol (PMID 15867263)
- CYP24A1 protein results in increased metabolism of Calcitriol (PMID 26038696)
- Dihydrotestosterone inhibits the reaction [Calcitriol results in increased expression of CYP24A1 mRNA] (PMID 15538745)
- Docosahexaenoic Acids promotes the reaction [Calcitriol results in increased expression of CYP24A1 mRNA] (PMID 19667161)
- Genistein inhibits the reaction [Calcitriol results in increased activity of CYP24A1 protein] (PMID 15955619)
- Genistein inhibits the reaction [CYP24A1 protein results in increased degradation of Calcitriol] (PMID 15955619)
- Genistein promotes the reaction [Calcitriol results in increased expression of CYP24A1 mRNA] (PMID 15955619)
- GW 501516 inhibits the reaction [Calcitriol results in increased expression of CYP24A1 mRNA] (PMID 19667161)
- HR protein inhibits the reaction [Calcitriol results in increased expression of CYP24A1 mRNA] (PMID 22466564)
- Ketoconazole promotes the reaction [Calcitriol results in increased expression of CYP24A1 mRNA] (PMID 20206692)
- [Ketoconazole results in decreased metabolism of Calcitriol] which results in increased expression of CYP24A1 mRNA (PMID 16824767)
- lactacystin promotes the reaction [Calcitriol results in increased expression of CYP24A1 mRNA] (PMID 24792400)
- Methylcholanthrene promotes the reaction [Calcitriol results in increased expression of CYP24A1 mRNA] (PMID 19244278)
- NCOR1 protein inhibits the reaction [[Calcitriol results in increased activity of [VDR protein co-treated with RXRA protein]] which results in increased expression of CYP24A1 mRNA] (PMID 20371703)
- NCOR2 protein inhibits the reaction [[Calcitriol results in increased activity of [VDR protein co-treated with RXRA protein]] which results in increased expression of CYP24A1 mRNA] (PMID 20371703)
- perfluorooctanoic acid inhibits the reaction [Calcitriol results in increased expression of CYP24A1 mRNA] (PMID 33033332)
- PPARGC1A protein promotes the reaction [[Calcitriol results in increased activity of [VDR protein co-treated with RXRA protein]] which results in increased expression of CYP24A1 mRNA] (PMID 20371703)
- RELA protein promotes the reaction [Calcitriol results in increased expression of CYP24A1 mRNA] (PMID 20206692)
- saracatinib inhibits the reaction [Calcitriol results in increased expression of CYP24A1 mRNA] (PMID 20371703)
- tamibarotene inhibits the reaction [Calcitriol results in increased expression of CYP24A1 mRNA] (PMID 16289102)
- [Testosterone co-treated with Calcitriol] results in increased expression of CYP24A1 mRNA (PMID 21592394)
- Tetrachlorodibenzodioxin promotes the reaction [Calcitriol results in increased expression of CYP24A1 mRNA] (PMID 19244278)
